MNXR205705: reaction in the MetaNetX namespace

Reaction: alpha-maltotriose (MNXM1104527) + H2O (WATER) = beta-D-fructose (MNXM1364098) + maltose
Mass and charge balanced.

The same reaction in each source database:
- VMH HMR_8580: Water + maltotriose => D-Fructose + Maltose
